Possible Mus musculus genes, matched automatically to the figure's text: Myd88, Nxn, Os, Flii

Caption: It is well-known that ethanol metabolism mainly by ALD and CYP2E1 enzymes increases oxidative stress (OS) which is considered the primary mechanism of liver injury during ALD progression []. (A) Image shows basal status of OS, FLII, NXN, MYD88, and FLII/NXN/MYD88 complex in unexposed cells to ethanol effects. (B) Upon chronic ethanol exposition, OS levels increase and oxidize NXN disrupting FLII/NXN/MYD88 complex, and increasing FLII levels and secretion into the blood circulation. The complex might be differentially disrupted and MYD88 might increase its interaction with TLR4. Additionally, LPS administration partially reverts the effects of ethanol but NXN overexpression modifies the response of FLII/NXN/MYD88 complex to ethanol and/or LPS effects in vitro. The reversal effect of LPS might be due to the development of hepatic tolerance to neutralize the hyperactivation of TLR4/MYD88 signaling pathway.
Paper: Flightless-I is a potential biomarker for the early detection of alcoholic liver disease. Jaime Arellanes-Robledo, et al. Biochem Pharmacol. ;183:114323-114323. PMC8614159, F9
Pathway figure: Ethanol and/or LPS effects on FLII/NXN/MYD88 complex and FLII secretion
